# Betaxolol B1-Adrenergic Cardiac Muscle Relaxation Action Pathway (SMP0126185, PW127770)

Organism: Homo sapiens
Category: Metabolite Pathway / Drug Action

## Description
Betaxolol is a competitive cardioselective beta 1 blocker. It can be administered orally, where it passes through hepatic portal circulation, and enters the bloodstream and travels to act on cardiomyocytes. In bronchial and vascular smooth muscle, betaxolol can compete with epinephrine for beta adrenergic receptors. By competing with catecholamines for adrenergic receptors, it inhibits sympathetic stimulation of the heart. The reduction of neurotransmitters binding to beta receptor proteins in the heart inhibits adenylate cyclase type 1. Because adenylate cyclase type 1 typically activates cAMP synthesis, which in turn activates PKA production, which then activates SRC and nitric oxide synthase, its inhibition causes the inhibition of cAMP, PKA, SRC and nitric oxide synthase signaling. Following this chain of reactions, we see that the inhibition of nitric oxide synthase reduces nitric oxide production outside the cell which results in vasoconstriction. On a different end of this reaction chain, the inhibition of SRC in essence causes the activation of Caspase 3 and Caspase 9. This Caspase cascade leads to cell apoptosis. The net result of all these reactions is a decreased sympathetic effect on cardiac cells, causing the heart rate to slow and arterial blood pressure to lower; thus, betaxolol administration and binding reduces resting heart rate, cardiac output, afterload, blood pressure and orthostatic hypotension. By prolonging diastolic time, it can prevent re-infarction. Clinically, it is used to increase atrioventricular block to treat supraventricular dysrhythmias. Betaxolol also reduce sympathetic activity and is used to treat hypertension, angina, migraine headaches, and hypertrophic subaortic stenosis. Some side effects of using betaxolol may include tiredness, heartburn, nausea, and joint pain.

## Proteins
Tropomyosin alpha-1 chain (TPM1, P09493); Tropomyosin beta chain (TPM2, P07951); Beta-1 adrenergic receptor (ADRB1, P08588); Ryanodine receptor 2 (RYR2, Q92736); cAMP-dependent protein kinase type I-alpha regulatory subunit (PRKAR1A, P10644); Sodium/calcium exchanger 1 (SLC8A1, P32418); Sarcoplasmic/endoplasmic reticulum calcium ATPase 2 (ATP2A2, P16615); cAMP-dependent protein kinase catalytic subunit alpha (PRKACA, P17612)

## Compounds and other labels in the diagram
Activation; Adenosine diphosphate; Adenosine triphosphate; Calcium; Epinephrine; Phosphate; Propranolol; Sodium; Troponin; Water

## References
PMID 29126136, PMID 33461701, PMID 2569884, PMID 10441323, PMID 10441324, PMID 2844796, PMID 1374913, PMID 11241183, PMID 14702039, PMID 15046072, PMID 8809036, PMID 11159936